Caption: Synergy of chemotherapy and radiotherapy with mesenchymal stem cell (MSC)-delivered anticancer agents. Chemotherapy and radiotherapy cause DNA damage and cancer cell apoptosis by the intrinsic apoptosis pathway, whereas TRAIL leads to cancer cell apoptosis by the extrinsic apoptosis pathway. Chemotherapy and radiotherapy can enhance the TRAIL sensitivity of cancer cells by (1) activating caspase cleavage; (2) inhibiting apoptotic inhibitors (eg, c-Flice-like inhibitory protein (c-FLIP)); and (3) increasing TRAIL receptor number and their location within the lipid raft. Radiotherapy can increase the homing of systemically-delivered MSCs to tumours by increasing (4) MSC chemokine receptor expression and (5) chemokine release by the tumours.
Paper: Stem cells as vectors for antitumour therapy. Michael R Loebinger, et al. Thorax. ;65(4):362-369. PMC3401681, F4
Pathway figure: Synergy of chemotherapy and radiotherapy with mesenchymal stem cell (MSC)-delivered anticancer agents
